RTP1 (SGD:S000004797)
GO-CAM causal activity model. Organism: Saccharomyces cerevisiae S288C.

Annotated activities:
- RTP1 acts in protein import into nucleus (input RPO21) [mutant phenotype: PMID 23438601]
- RTP1 has no recorded molecular function [no data found: GO_REF:0000015]
- RTP1 acts in protein import into nucleus (input RPB2) [mutant phenotype: PMID 23438601]
Other statements:
- RTP1 (located in cytoplasm) [direct assay: PMID 23438601]